Pactamycin biosynthetic gene cluster (DoBISCUIT) (part 1 of 2)

Organism: Streptomyces pactum; strain ATCC 27456 (=NBRC 13433)

Genes, in cluster order
- orf1 (Pact_00010, AB303063 2-1882, +): putative helicase(fragment). 5.1 general function
- pctA ptmY (Pact_00020, AB303063 5000-3807, -): putative cytochrome P450. 3.3 modification reduction
  PMID 17827660: Cloning of the pactamycin biosynthetic gene cluster and characterization of a crucial glycosyltransferase prior to a unique cyclopentane ring formation. (J Antibiot (Tokyo). , 2007) PMID 19670201: Deciphering pactamycin biosynthesis and engineered production of new pactamycin analogues. (Chembiochem. , 2009) PMID 21513878: Biosynthetic studies and genetic engineering of pactamycin analogs with improved selectivity toward malarial parasites. (Chem Biol. , 2011) Curator's comment: [PMID:17827660] Pactamycin生合成遺伝子クラスターの報告。 PctA: cytochrome P450 hydroxylase 相同性より機能付けされている。 このORFの機能解析はされていない。 シクロペンタン環の修飾過程において、PctA(このORF)とPctB(Pact_00030)によりシクロペンタン環のbranched ethyl groupをhydroxyethyl化すると推測している。 [PMID:19670201] S.pactum ATCC27456のPactamycin生合成遺伝子クラスターの報告。 PtmY: cytochrome P450 monooxygenase PtmYの機能解析はされていない。 [PMID:21513878] putative tailoring genesの解析報告(S.pactum ATCC27456)。 PtmY: hydroxylase ptmY knockout mutantは培養上清から7-deoxypactamycinだけでなく少量のpactamycinも検出した。野生株でもこれらの化合物は常に異なる割合で培養上清で検出される。したがって、PtmYはC-7のヒドロキシル化に直接の関与はしていないか、ptmY knockout mutantではその機能は他のmonooxygenaseによって相補されるかどちらかであると考察している。 Related Reference ACC O87605 NITE Pikro_00170 PmId PMID 9770448: A gene cluster for macrolide antibiotic biosynthesis in Streptomyces venezuelae: architecture of metabolic diversity. (Proc Natl Acad Sci U S A. , 1998) PMID 9778370: Characterization of the macrolide P-450 hydroxylase from Streptomyces venezuelae which converts narbomycin to picromycin. (Biochemistry. , 1998) PMID 9
- pctB ptmZ (Pact_00030, AB303063 5542-5054, -): putative glutathione peroxidase. 3.3 modification reduction
  PMID 17827660: Cloning of the pactamycin biosynthetic gene cluster and characterization of a crucial glycosyltransferase prior to a unique cyclopentane ring formation. (J Antibiot (Tokyo). , 2007) PMID 19670201: Deciphering pactamycin biosynthesis and engineered production of new pactamycin analogues. (Chembiochem. , 2009) Curator's comment: [PMID:17827660] Pactamycin生合成遺伝子クラスターの報告。 PctB: glutathione 相同性より機能付けされている。 このORFの機能解析はされていない。 シクロペンタン環の修飾過程において、PctA(Pact_00020)とPctB(このORF)によりシクロペンタン環のbranched ethyl groupをhydroxyethyl groupへヒドロキシル化すると推測している。 [PMID:19670201] S.pactum ATCC27456のPactamycin生合成遺伝子クラスターの報告。 PtmZ: glutathione peroxidase PtmZの機能解析はされていない。 Family/Domain FD IPR000889 Curator's comment: [IPR000889] Glutathione peroxidase (Family)
- pctC ptmA (Pact_00040, AB303063 6934-5759, -): putative aminotransferase. 3.4 other modification; EC 2.6.1.-
  PMID 17827660: Cloning of the pactamycin biosynthetic gene cluster and characterization of a crucial glycosyltransferase prior to a unique cyclopentane ring formation. (J Antibiot (Tokyo). , 2007) PMID 23744829: A single PLP-dependent enzyme PctV catalyzes the transformation of 3-dehydroshikimate into 3-aminobenzoate in the biosynthesis of pactamycin. (Chembiochem. , 2013) PMID 19670201: Deciphering pactamycin biosynthesis and engineered production of new pactamycin analogues. (Chembiochem. , 2009) Curator's comment: [PMID:17827660] Pactamycin生合成遺伝子クラスターの報告。 PctC: aminotransferase 相同性より機能付けされている。 このORFの機能解析はされていない。 PctC(このORF)とPctV(Pact_00230)はpct clusterに存在するputative aminotransferasesをエンコードすると予測しており、これらのどちらかがtransaminationに関与すると推定している。 PctCは相同性を示すproteinの機能から3-aminoacetophenone生合成経路におけるdehydroshikimateのアミノ基転移に関与していると予測。さらに2カ所での脱水反応を触媒し3-aminobenzoic acidを形成すると予測している。ただし、pct cluster内にdehydratase-like proteinはエンコードされていないため、このORFがmultifunctional roleとして機能するのではないかと考察している。 [PMID:23744829] S.pactum NBRC 13433_PctV,PctCの機能解析 pctV,pctCの酵素活性を見ている。 pctVは3-dehydroshikimate(DHS)とL-glutamateと共に反応した。pctCは3-dehydroqunate(DHQ),DHSとは反応産物を生産しなかったが、L-glutamateをPLPに対するamino donorとして用いたときaminotransfer活性を示した。 Pactamycinは4つの窒素原子を持っており、PctVがL-glutamateからpactamycinのaminoacetophenone(AAP) moietyの窒素原子を導入し、5員環carbocyclic moietyの残った窒素原子をPctC aminotransferaseによって導入、おそらくその後carbocycle formationが起こると推定された。 [PMID:19670201] S.pactum ATCC27456のPactamycin生合成遺伝子クラスターの報告。 PtmA: L-alanine:N-amidino-3-keto-scyllo-i
- pctD ptmB (Pact_00050, AB303063 8661-6949, -): putative carbamoyltransferase. urea moiety; 3.4 other modification; EC 2.1.3.-
  PMID 17827660: Cloning of the pactamycin biosynthetic gene cluster and characterization of a crucial glycosyltransferase prior to a unique cyclopentane ring formation. (J Antibiot (Tokyo). , 2007) PMID 19670201: Deciphering pactamycin biosynthesis and engineered production of new pactamycin analogues. (Chembiochem. , 2009) PMID 21513878: Biosynthetic studies and genetic engineering of pactamycin analogs with improved selectivity toward malarial parasites. (Chem Biol. , 2011) Curator's comment: [PMID:17827660] Pactamycin生合成遺伝子クラスターの報告。 PctD: carbamoyltransferase 相同性より機能付けされている。 このORFの機能解析はされていない。 シクロペンタン環の修飾過程において、cyclopentane中間体のアミノ基をPctDによりcarbamoyl化すると推測している。 [PMID:19670201] S.pactum ATCC27456のPactamycin生合成遺伝子クラスターの報告。 PtmB: carbamoyltransferase PtmBの機能解析はされていない。 [PMID:21513878] putative tailoring genesの解析報告(S.pactum ATCC27456)。 PtmB: carbamoyltransferase ptmB knockout mutantは培養上清からpactamycinやpactamycin関連産物の生産も検出できなかったことから、PtmBはpactamycin生合成に関与するとしている。相補実験により機能の回復を確認。本クラスター内carbamoyltransferaseはこのORFのみであることから、C-1 amino groupのN-carbamoylationに関与しurea moietyの形成に関与すると推測している。このORFの機能解析はされていない。 Related Reference ACC Q8KUG9 NITE Ansam_00230 PmId PMID 14624546: The post-polyketide synthase modification steps in the biosynthesis of the antitumor agent ansamitocin by Actinosynnema pretiosum. (J Am Chem Soc. , 2003) PMID 22195559: Dual carbamoylations on the polyketide and glycosyl moiety by asm21 result in extended ansamitocin biosynthesis. (Chem Biol. , 2011) Curator's comment: Bla
- pctE ptmC (Pact_00060, AB303063 8934-10037, +): hypothetical protein. 5.3 uncharacterized protein (biosynthesis involved)
  PMID 17827660: Cloning of the pactamycin biosynthetic gene cluster and characterization of a crucial glycosyltransferase prior to a unique cyclopentane ring formation. (J Antibiot (Tokyo). , 2007) PMID 19670201: Deciphering pactamycin biosynthesis and engineered production of new pactamycin analogues. (Chembiochem. , 2009) Curator's comment: [PMID:17827660] Pactamycin生合成遺伝子クラスターの報告。 PctE: Fe-S Radical SAM oxidoreductase 相同性より機能付けされている。 このORFの機能解析はされていない。 シクロペンタン環の修飾過程において、cyclopentane中間体はputative dehydrogenase PctE or PctPによってoxidationと cyclizationが起こりエネジオール中間体を経由してそのisomerへ異性化されると推測している。 [PMID:19670201] S.pactum ATCC27456のPactamycin生合成遺伝子クラスターの報告。 PtmC: Fe-S Radical SAM oxidoreductase ptmC knockout mutantはpactamycin生産が検出できなかったことから、ptmCはpactamycin生合成に関与するとしている。glucosaminyl-3-aminoacetophenoneからcyclopentitol coreへのラジカルを仲介した再構成に関与すると推察している。このORFの機能解析はされていない。
- pctF ptmD (Pact_00070, AB303063 10103-11179, +): N,N-dimethyltransferase. urea moiety; 3.2 modification methylation; EC 2.1.1.-
  PMID 17827660: Cloning of the pactamycin biosynthetic gene cluster and characterization of a crucial glycosyltransferase prior to a unique cyclopentane ring formation. (J Antibiot (Tokyo). , 2007) PMID 19670201: Deciphering pactamycin biosynthesis and engineered production of new pactamycin analogues. (Chembiochem. , 2009) PMID 21513878: Biosynthetic studies and genetic engineering of pactamycin analogs with improved selectivity toward malarial parasites. (Chem Biol. , 2011) Curator's comment: [PMID:17827660] Pactamycin生合成遺伝子クラスターの報告。 PctF: N-methyltransferase 相同性より機能付けされている。 このORFの機能解析はされていない。 シクロペンタン環の修飾過程における最終段階で機能すると予測。PctDによりcyclopentane中間体のアミノ基をcarbamoyl groupへcarbamoyl化し、PctFによりdimethyl化すると推測している。 [PMID:19670201] S.pactum ATCC27456のPactamycin生合成遺伝子クラスターの報告。 PtmD: HemK family melthyltransferase PtmDの機能解析はされていない。 [PMID:21513878] putative tailoring genesの解析報告(S.pactum ATCC27456)。 PtmD: SAM-dependent N-methyltransferase ptmD knockout mutantはpactamycinあるいは7-deoxypactamycinの生産が検出出来なかったが、新規の2つの化合物(N,N- didemethyl-7-deoxypactamycin, N,N-didemethylpactamycin)を検出したことから、PtmDはurea moietyのN-methylationに関与することを示した。
- pctG ptmE (Pact_00080, AB303063 11708-11172, -): hypothetical protein. 5.4 hypothetical protein
  PMID 17827660: Cloning of the pactamycin biosynthetic gene cluster and characterization of a crucial glycosyltransferase prior to a unique cyclopentane ring formation. (J Antibiot (Tokyo). , 2007) PMID 19670201: Deciphering pactamycin biosynthesis and engineered production of new pactamycin analogues. (Chembiochem. , 2009) Curator's comment: [PMID:17827660] Pactamycin生合成遺伝子クラスターの報告。 PctG: unknown PctGの機能解析はされていない。 連続した遺伝子産物PctG(このORF)とPctH(Pact_00090)はpactamycin生合成を協調的に制御するのではないかと推定している。 [PMID:19670201] S.pactum ATCC27456のPactamycin生合成遺伝子クラスターの報告。 PtmE: hyothetical protein PtmEの機能解析はされていない。
- pctH ptmF (Pact_00090, AB303063 12358-11708, -): hypothetical protein. 5.4 hypothetical protein
  PMID 17827660: Cloning of the pactamycin biosynthetic gene cluster and characterization of a crucial glycosyltransferase prior to a unique cyclopentane ring formation. (J Antibiot (Tokyo). , 2007) PMID 19670201: Deciphering pactamycin biosynthesis and engineered production of new pactamycin analogues. (Chembiochem. , 2009) Curator's comment: [PMID:17827660] Pactamycin生合成遺伝子クラスターの報告。 PctH: unknown PctHの機能解析はされていない。 連続した遺伝子産物PctG(Pact_00080)とPctH(このORF)はpactamycin生合成を協調的に制御するのではないかと推定している。 [PMID:19670201] S.pactum ATCC27456のPactamycin生合成遺伝子クラスターの報告。 PtmF: DNA-binding winged-HTH domain PtmFの機能解析はされていない。
- pctI ptmG (Pact_00100, AB303063 13670-12534, -): hypothetical protein. 5.4 hypothetical protein
  PMID 17827660: Cloning of the pactamycin biosynthetic gene cluster and characterization of a crucial glycosyltransferase prior to a unique cyclopentane ring formation. (J Antibiot (Tokyo). , 2007) PMID 19670201: Deciphering pactamycin biosynthesis and engineered production of new pactamycin analogues. (Chembiochem. , 2009) Curator's comment: [PMID:17827660] Pactamycin生合成遺伝子クラスターの報告。 PctI: deacetylase 相同性より機能付されている。このORFの機能解析はされていない。 シクロペンタン環の修飾過程において、UDP-GlcNAcから派生したglucosamine moietyのN-アセチル基はsome possible deacetylasesにホモロジーを示すPctI により取り除かれるだろうと推測。 [PMID:19670201] S.pactum ATCC27456のPactamycin生合成遺伝子クラスターの報告。 PtmG: putative deacetylase PtmGはcyclopentitol coreの形成に関与するのではないかと示唆されているが、機能解析はされていない。 NBRC株でのPctL(ptmJ)の機能解析実験より明らかとなったUDP-N-acetyl-alpha-D-glucosamineと3-aminoacetophenoneのカップリング後にできる中間体のdeacetyl化にPtmGが関与すると推定している。
- pctJ ptmH (Pact_00110, AB303063 14089-16074, +): putative C-methyltransferase. hydroxyethyl unit; 3.2 modification methylation; EC 2.1.1.-
  PMID 17827660: Cloning of the pactamycin biosynthetic gene cluster and characterization of a crucial glycosyltransferase prior to a unique cyclopentane ring formation. (J Antibiot (Tokyo). , 2007) PMID 19670201: Deciphering pactamycin biosynthesis and engineered production of new pactamycin analogues. (Chembiochem. , 2009) PMID 21513878: Biosynthetic studies and genetic engineering of pactamycin analogs with improved selectivity toward malarial parasites. (Chem Biol. , 2011) Curator's comment: [PMID:17827660] Pactamycin生合成遺伝子クラスターの報告。 PctJ: C-methyltransferase 相同性より機能付けされている。 このORFの機能解析はされていない。 シクロペンタン環の修飾過程において、3つのmethyltransferases PctJ(このORF), PctN(Pact_00150), PctO(Pact_00160)によりcyclopentane ringに3つの炭素を付着させる反応を行なうと推測している。 [PMID:19670201] S.pactum ATCC27456のPactamycin生合成遺伝子クラスターの報告。 PtmH: Radical SAM+B12 binding domain PtmHの機能解析はされていない。 [PMID:21513878(2011)] putative tailoring genesの解析報告(S.pactum ATCC27456)。 PtmH: SAM-dependent C-methyltransferase ptmH knockout mutantはpactamycinの生産が出来なかったことからpactamycin生合成に関与するとしている。培養上清からは新規化合物7-demethyl-7-deoxypactamycinが検出された。このことより、PtmHはhydroxyethyl unitの形成に関与しており、ヒドロキシル化はsecond methylationの後起こると推測された。このORFの機能解析はされていない。
- pctK ptmI (Pact_00120, AB303063 16106-16390, +): hypothetical protein. 5.4 hypothetical protein
  PMID 17827660: Cloning of the pactamycin biosynthetic gene cluster and characterization of a crucial glycosyltransferase prior to a unique cyclopentane ring formation. (J Antibiot (Tokyo). , 2007) PMID 19670201: Deciphering pactamycin biosynthesis and engineered production of new pactamycin analogues. (Chembiochem. , 2009) Curator's comment: [PMID:17827660] Pactamycin生合成遺伝子クラスターの報告。 PctK: discrete ACP 相同性より機能付けされている。 このORFの機能解析はされていない。 PctKは6-methylsalicylic acid (6-MSA)を形成に関与すると推測しており、その生合成経路は2つの仮説を立てている。 ・PctK(discrete ACP)へacetyl-CoAと共にPctT(ketoacyl-ACP synthase)が運ばれpriming reactionが起こりPctS(iterative type I PKS)により6-MSAを合成。 ・PctSがacetyl-CoAとself-primingし6-MSAを合成。産生した6-MSAはPctKと一緒にPctTにより活性化し6-MSA-ACPを合成。 [PMID:19670201] S.pactum ATCC27456のPactamycin生合成遺伝子クラスターの報告。 PtmI: putative acyl carrier protein PtmIの機能解析はされていない。 NBRC株にて6-MSA合成に関与するとされたPctK,T,Mに相当するORF PtmI,R,Kは6-MSAの合成ではなく3-aminoacetophenoneの側鎖形成に関与すると推測している。これに関して本文中記述なし。
- pctL ptmJ (Pact_00130, AB303063 16396-17352, +): N-glycosyltransferase. 2.3 modification addition of sugar moiety
  PMID 17827660: Cloning of the pactamycin biosynthetic gene cluster and characterization of a crucial glycosyltransferase prior to a unique cyclopentane ring formation. (J Antibiot (Tokyo). , 2007) PMID 19670201: Deciphering pactamycin biosynthesis and engineered production of new pactamycin analogues. (Chembiochem. , 2009) Curator's comment: [PMID:17827660] Pactamycin生合成遺伝子クラスターの報告。 PctL: glycosyltransferase 大腸菌にて発現させたrecombinant PctLタンパクを使って酵素反応解析。PctLはcyclopentane ringを形成するより前にUDP-GlcNAcと3-aminoacetophenone間でN-glycosideの形成を触媒すると示された。 [PMID:19670201] S.pactum ATCC27456のPactamycin生合成遺伝子クラスターの報告。 PtmJ: glycosyltransferase ptmJ knockout mutantはpactamycin生産能が欠損したことから、PtmJはpactamycin生合成に関与するとしている。 相同性およびNCBI株でのPctLの機能解析実験より、PtmJはUDP-N-acetyl-alpha-D-glucosamineと3-aminoacetophenoneのカップリングに関与するとしている。
- pctM ptmK (Pact_00140, AB303063 17349-19037, +): putative acyltransferase. 3.4 other modification
  PMID 17827660: Cloning of the pactamycin biosynthetic gene cluster and characterization of a crucial glycosyltransferase prior to a unique cyclopentane ring formation. (J Antibiot (Tokyo). , 2007) PMID 19670201: Deciphering pactamycin biosynthesis and engineered production of new pactamycin analogues. (Chembiochem. , 2009) Curator's comment: [PMID:17827660] Pactamycin生合成遺伝子クラスターの報告。 PctM: ketoacyl-ACP synthase 相同性より機能付けされている。 このORFの機能解析はされていない。 PctK,S,T,M,Rは6-methylsalicylic acid(6-MSA)形成に関与すると推測しており、その生合成経路は2つの仮説を立てている。 ・PctK(discrete ACP)へacetyl-CoAと共にPctTが運ばれpriming reactionが起こり6-MSAを合成。pctMは形成した6-MSAとcyclopentan環のエステル結合に関与する。 ・PctSがacetyl-CoAとself-primingし6-MSAを合成。産生した6-MSAはPctKと共にPctTにより活性化し6-MSA-ACPを合成。それはPctMによりtransfer reactionが起こることを利用していると推測。 [PMID:19670201] S.pactum ATCC27456のPactamycin生合成遺伝子クラスターの報告。 PtmK: 3-oxoacyl-(ACP)synthase PtmKの機能解析はされていない。 NBRC株にて6-MSA合成に関与するとされたPctK,T,Mに相当するORF PtmI,R,Kは6-MSAの合成ではなく3-aminoacetophenoneの側鎖形成に関与すると推測している。これに関して本文中記述なし。 Related Reference ACC O34340 PmId Curator's comment: Bacillus subtilis 3-oxoacyl-[acyl-carrier-protein] synthase 2 (fabF,yjaY) identity: 31.89% branched-chain fatty acid biosynthesisに関与する唯一の伸長縮合酵素。配列解析からはECOのFabFと相同性を示す。 B.subtilisのfabFはE.coliのfabF mutatntを相補できるが、fabB mutantは相補できない。
- pctN ptmL (Pact_00150, AB303063 19030-20757, +): hypothetical protein. 5.3 uncharacterized protein (biosynthesis involved)
  PMID 17827660: Cloning of the pactamycin biosynthetic gene cluster and characterization of a crucial glycosyltransferase prior to a unique cyclopentane ring formation. (J Antibiot (Tokyo). , 2007) PMID 19670201: Deciphering pactamycin biosynthesis and engineered production of new pactamycin analogues. (Chembiochem. , 2009) PMID 21513878: Biosynthetic studies and genetic engineering of pactamycin analogs with improved selectivity toward malarial parasites. (Chem Biol. , 2011) Curator's comment: [PMID:17827660] Pactamycin生合成遺伝子クラスターの報告。 PctN: C-methyltransferase 相同性より機能付けされている。 このORFの機能解析はされていない。 シクロペンタン環の修飾過程において、3つのmethyltransferases PctJ(Pact_00110), PctN(このORF), PctO(Pact_00160)によりcyclopentane ringに3つの炭素を付着する反応を行っていると推測している。 [PMID:19670201] S.pactum ATCC27456のPactamycin生合成遺伝子クラスターの報告。 PtmL: Radical SAM+B12 binding domain PtmLの機能解析はされていない。 [PMID:21513878] putative tailoring genesの解析報告(S.pactum ATCC27456)。 PtmL: Radical SAM C-methyltransferases ptmL knockout mutantはpactamycinあるいはそのanalogsの生産が出来なかったことからpactamycin生合成に関与するとしている。相補実験により機能回復を見ている。PtmLとPtmMがC-6,C-7の付着を触媒するかもしれないと推測している。PtmLの機能解析はされていない。